Reaction: L-asparagine (MNXM1107821) [side 1] + Na(+) (MNXM27) [side 1] + L-serine (MNXM737787) [side 2] = L-asparagine (MNXM1107821) [side 2] + Na(+) (MNXM27) [side 2] + L-serine (MNXM737787) [side 1]
Mass and charge balanced. Transport between compartments.
Compounds:
- L-asparagine (MNXM1107821; chebi:58048), C4H8N2O3, charge 0, SMILES NC(=O)C[C@H]([NH3+])C(=O)[O-]
- Na(+) (MNXM27; chebi:29101), Na, charge 1, SMILES [Na+]
- L-serine (MNXM737787; chebi:33384), C3H7NO3, charge 0, SMILES [NH3+][C@@H](CO)C(=O)[O-]

The same reaction in each source database:
- BiGG: L-Asparagine [cytosol] + Sodium [cytosol] + L-Serine [extracellular] = L-Serine [cytosol] + L-Asparagine [extracellular] + Sodium [extracellular]
- VMH: Sodium [extracellular] + L-asparagine [extracellular] + L-serine [cytosol] => Sodium [cytosol] + L-asparagine [cytosol] + L-serine [extracellular]

Names: L-serine/L-asparagine Na-dependent exchange (Asn-L in)

Source identifiers: BiGG ASNSERNaEx, VMH ASNSERNaEx
MetaNetX MNXR96061
